Organism: Bos taurus
Type: enzyme
EC: 2.1.3.3
General function: Amino acid transport and metabolism

## Reactions
Carbamoylphosphate + Ornithine => Hydrogen phosphate + Citrulline

## Pathways
Arginine and Proline Metabolism (SMP0087178); L-citrulline from L-ornithine and carbamoyl phosphate: step 1/1; Nitrogen metabolism; Urea Cycle (SMP0087224)

## Associated metabolites
Ornithine; Citrulline; Carbamoylphosphate

Protein: Ornithine carbamoyltransferase, mitochondrial (gene OTC, UniProt Q9N1U7, BMDBP00953)